C9 (complement component 9)
Signalling relations curated in SPIKE. Organism: Homo sapiens.

- Upstream: C8 complement subunits activates (+) C9. Imported from Kegg by Jeckie Assa [Hatanaka 2010, PMID 20942009]
- Upstream: CD59 inhibits (-) C9. Extracted automatically from Kegg XML filespath:hsa04610